Mucociliary differentiation
Mucociliary Defense: Emerging Cellular, Molecular, and Animal Models. Kambez H. Benam, et al. Ann Am Thorac Soc. 2018 Nov;15(Suppl 3):S210-S215. PMC6322027, F1

Mucociliary differentiation. During airway epithelial differentiation, multiciliated cell (MCC) and secretory cell fates are determined by Notch signaling, such that signal-sending cells assume the multiciliated fate and cells receptive of Notch signaling become secretory cells. Downstream of the Notch signaling event, nascent MCCs launch an MCC-specific gene expression program under the control of the EDM (EDF4/5, DP1, MCIDAS [multiciliate differentiation and DNA synthesis associated cell cycle protein]) transcriptional complex and several secondary transcription factors, including forkhead box J1 (FOXJ1) (inset). This turns on the expression of hundreds of structural and regulatory ciliary genes, and initiates the motile ciliogenesis pathway, which leads to the assembly of 200–300 cilia per MCC. Mature MCCs contain motile cilia decorated with membrane-tethered mucins. Secretory cells synthesize secretoglobins and mucins, and their transcriptional development program is reviewed by Whitsett (pp. S143–S148) ().

Text mining of the figure suggests these Homo sapiens genes: FOXJ1, NOTCH1, NOTCH2, NOTCH3, NOTCH4
